Physical exercise actions against aging brain and the apoptotic process
Effects of Physical Exercise on Autophagy and Apoptosis in Aged Brain: Human and Animal Studies. Diana Zukas Andreotti, et al. Front Nutr. 2020;7:94. PMC7399146, F4

Physical exercise actions against aging brain and the apoptotic process. In the central boxes: Apoptosis can be divided into extrinsic and intrinsic signaling pathways. The extrinsic pathway illustrated in the upper central box is induced by death receptors such as FASL, and their ligands, FAS. On the other hand, the intrinsic pathway illustrated in the central inferior box is induced by signs that cause changes in the mitochondrial membrane, called mitochondrial outer membrane permeabilization (MOMP). This process generates macropores on the mitochondrial surface and a release of Cytochrome C, which once released by mitochondria binds to and induces APAF-1 and pro-caspase 9, forming the Apoptosome complex, which activates caspase 9 causing cell death. This pathway is mediated by anti-apoptotic proteins such as BCL-2 and BCL-XL, and pro-apoptotic proteins such as BAX and BAK. In the left box, brain aging is illustrated, and a decrease of neurotrophic factors such as nerve growth factor (NGF) is observed, and brain-derived neurotrophic factor (BDNF), especially in dentate gyrus located on hippocampus, may be related to decreased cell proliferation and increased apoptosis. In addition, TNF-alpha, a pro-inflammatory cytokine, can increase the apoptosis process by intrinsic and extrinsic pathways and lead to the emergence of neurodegenerative diseases. Physical exercise effects, illustrated in the right box, act in reverse, increasing the amount of NGF and BDNF, increasing cell survival and culminating in decreased apoptosis. In addition, physical exercise inhibits the production of pro-inflammatory cytokine TNF-alpha which, in low quantities, decreases the extrinsic apoptosis process.

Candidate Homo sapiens genes, from OCR of the figure and alias matching: FAS, FADD, NGF, BDNF, BAX, APAF1
Candidate Mus musculus genes, from OCR of the figure and alias matching: Fasl, Fas, Fadd, Ngf, Bdnf, Bax, Apaf1
